Hist2h2ac: innate immunity interactions
Curated in InnateDB. Organism: Mus musculus.

Eed interacts with Hist2h2ac (physical association). coimmunoprecipitation, stem cell, embryo, PMID 24457600; affinity chromatography technology, PMID 24457600